2-methylpropanal (cpd16874) in ModelSEED biochemistry

formula C4H8O, charge 0

BiGG 2mppal

Formed in:
- 2-methylpropanal [inside] <=> 2-methylpropanal [outside] (rxn13193)
- H+ + 3-Methyl-2-oxobutanoate <=> CO2 + 2-methylpropanal (rxn13203)
Consumed in:
- NADH + H+ + 2-methylpropanal <=> NAD + Isobutyl alcohol (rxn13224)
- NADPH + H+ + 2-methylpropanal <=> NADP + Isobutyl alcohol (rxn13225)